Acrv1 (MGI:MGI:104590)
GO-CAM causal activity model. Organism: Mus musculus.

Other statements:
- Acrv1 (located in acrosomal vesicle) [direct assay: PMID 1591350]